EC 3.4.21.26: prolyl oligopeptidase (BRENDA) (part 5 of 10)

Myoehaenen, T.T.; Venaelaeinen, J.I.; Tupala, E.; Garcia-Horsman, J.A.; Miettinen, R.; Maennistoe, P.T. Distribution of immunoreactive prolyl oligopeptidase in human and rat brain (2007), Neurochem. Res., 32, 1365-1374.
Organisms: Homo sapiens, Rattus norvegicus
Protein: female and male Caucasian individuals [Homo sapiens]; young, male Wistar rats [Rattus norvegicus]
Natural substrates and products: the enzyme plays a role in inositol 1,4,5-triphosphate signaling and in the actions of antidepressants, POP inhibitors have antiamnesic and neuroprotective properties, overview [Homo sapiens, Rattus norvegicus]
Source tissue: brain (distribution in brain tissues, immunohistochemic analysis, overview) [Homo sapiens, Rattus norvegicus]; brain cortex [Homo sapiens]; caudate nucleus [Homo sapiens]; caudate putamen [Homo sapiens, Rattus norvegicus]; cerebellum [Rattus norvegicus]; hippocampus [Homo sapiens, Rattus norvegicus]; the distribution of the enzsm in brain tissue correlates with the distribution of the IP3-receptor [Homo sapiens, Rattus norvegicus]; substantia nigra [Rattus norvegicus]
Names used: the enzyme belongs to the POP family of serine proteases, family S9 of clan SC [Homo sapiens, Rattus norvegicus]; POP [Homo sapiens, Rattus norvegicus]; prolyl endopeptidase [Homo sapiens, Rattus norvegicus]

Garcia-Horsman, J.A.; Maennistoe, P.T.; Venaelaeinen, J.I. On the role of prolyl oligopeptidase in health and disease (2007), Neuropeptides, 41, 1-24.
Organisms: Dictyostelium discoideum, Flavobacterium sp., Novosphingobium capsulatum, Rattus norvegicus, Homo sapiens, Mus musculus, Sus scrofa
Protein: gene prep [Homo sapiens, Mus musculus]; PREP (P23687) [Sus scrofa]
Reaction and mechanism: Hydrolysis of --Pro-/- and to a lesser extent --Ala-/- in oligopeptides (catalytic mechanism, structure-function relationship) [Mus musculus, Homo sapiens, Rattus norvegicus, Dictyostelium discoideum, Flavobacterium sp., Sus scrofa]; Hydrolysis of --Pro-/- and to a lesser extent --Ala-/- in oligopeptides (catalytic mechanism, structure-function relationship, the substrate induces an opening at the interface pf the peptidase and the beta-propeller domains while entering into the active site, concerted movements of the domains are required for enzyme activity) [Novosphingobium capsulatum]
Natural substrates and products: alpha-melanocyte-stimulating hormone + H2O -> ? [Mus musculus, Homo sapiens, Rattus norvegicus, Sus scrofa]; angiotensin I + H2O -> ? [Mus musculus, Homo sapiens, Rattus norvegicus, Sus scrofa]; angiotensin II + H2O -> ? [Mus musculus, Homo sapiens, Rattus norvegicus, Sus scrofa]; arginine-vasopressin + H2O -> ? [Mus musculus, Homo sapiens, Rattus norvegicus, Sus scrofa]; beta-endorphin + H2O -> ? [Mus musculus, Homo sapiens, Rattus norvegicus, Sus scrofa]; bradykinin + H2O -> ? [Mus musculus, Homo sapiens, Rattus norvegicus, Sus scrofa]; gonadotropin releasing hormone + H2O -> ? [Mus musculus, Homo sapiens, Rattus norvegicus, Sus scrofa]; enzyme regulation, overview [Novosphingobium capsulatum]; enzyme inhibition leads to inhibition of lithium effects, the loss of enzyme activity evokes a 4fold increase in the inositol-3-phosphate concentration counteracting the Li+ ions, enzyme regulation, overview [Dictyostelium discoideum]; the enzyme is a serine protease, that digests small peptide-like hormones, neuroactive peptides, and various cellular factors, it is implicated in several biological processes and diseases, e.g. in some psychiatric disorders, most probably through interference in the inositol cycle, it is important in the metabolism of substance P, arginine vasopressin, thyroliberin, and gonadoliberin, enzyme regulation probably involving gluten, prep expression is downregulated in coelic disease patients in complete remission, overview [Homo sapiens]; the enzyme is a serine protease, that digests small peptide-like hormones, neuroactive peptides, and various cellular factors, it is implicated in several biological processes and diseases, e.g. in some psychiatric disorders, most probably through interference in the inositol cycle, it is important in the metabolism of substance P, arginine vasopressin, thyroliberin, and gonadoliberin, enzyme regulation, overview [Mus musculus, Rattus norvegicus, Sus scrofa]; the enzyme removes most of the gut-digestion-resistant gliadin peptides in the host gut luman of coeliac disease patients, overview, enzyme regulation, overview [Flavobacterium sp.]; neurotensin + H2O -> ? [Mus musculus, Homo sapiens, Rattus norvegicus, Sus scrofa]; oxytoxin + H2O -> ? [Mus musculus, Homo sapiens, Rattus norvegicus, Sus scrofa]; Substance P + H2O -> ? [Mus musculus, Homo sapiens, Rattus norvegicus, Sus scrofa]; thyrotropin releasing hormone + H2O -> ? [Mus musculus, Homo sapiens, Rattus norvegicus, Sus scrofa]
Substrates and products: substrate specificity, overview, the enzyme cleaves at the C-terminal side of proline residues and more slowly of alanine residues, no activity with large proteins with over 30 amino acids [Mus musculus, Homo sapiens, Rattus norvegicus, Sus scrofa]; the enzyme cleaves at the C-terminal side of proline residues, the bacterial enzyme is also capable of cleaving Ala-Xaa and Val-Xaa bonds, no activity with large proteins with over 30 amino acids [Flavobacterium sp., Novosphingobium capsulatum]
Activators (+): 2-mercaptoethanol (activation of the cytsolic isozyme, but not of the extracellular isozyme) [Homo sapiens]; DTT (activation of the cytsolic isozyme, but not of the extracellular isozyme) [Homo sapiens]
Inhibitors (-): 4-(2-aminoethyl)benzenesulfonyl fluoride (inhibition of extracellular isozyme) [Homo sapiens]; Aprotinin (inhibition of extracellular isozyme) [Homo sapiens]; benzyloxycarbonyl-Pro-prolinal (i.e. Z-Pro-prolinal) [Dictyostelium discoideum, Flavobacterium sp., Mus musculus, Novosphingobium capsulatum, Rattus norvegicus, Sus scrofa]; benzyloxycarbonyl-Pro-prolinal (i.e. Z-Pro-Prolinal, inhibition of cytsolic isozyme, but no inhibition of the extracellular isozyme in serum) [Homo sapiens]; JTP-4819 [Dictyostelium discoideum, Flavobacterium sp., Homo sapiens, Mus musculus, Novosphingobium capsulatum, Rattus norvegicus, Sus scrofa]; structure-function relationship of inhibitors, specificity at the P2 and S3 position, overview [Dictyostelium discoideum, Flavobacterium sp., Homo sapiens, Mus musculus, Novosphingobium capsulatum, Rattus norvegicus, Sus scrofa]; ONO-1603 [Dictyostelium discoideum, Flavobacterium sp., Homo sapiens, Mus musculus, Novosphingobium capsulatum, Rattus norvegicus, Sus scrofa]; S-17092 [Dictyostelium discoideum, Flavobacterium sp., Homo sapiens, Mus musculus, Novosphingobium capsulatum, Rattus norvegicus, Sus scrofa]; SUAM-1221 [Dictyostelium discoideum, Flavobacterium sp., Homo sapiens, Mus musculus, Novosphingobium capsulatum, Rattus norvegicus, Sus scrofa]
Ki: 0.00000035 mM for benzyloxycarbonyl-Pro-prolinal [Mus musculus]; 0.00000083 mM for JTP-4819 [Rattus norvegicus]; 0.0000015 mM for S-17092 [Homo sapiens]; 0.0000072 mM for SUAM-1221 [Rattus norvegicus]; 0.000012 mM for ONO-1603 [Rattus norvegicus]
Localisation: cytoplasm [Mus musculus]; cytosol [Homo sapiens, Rattus norvegicus]; extracellular [Homo sapiens, Dictyostelium discoideum, Flavobacterium sp., Novosphingobium capsulatum]; membrane [Dictyostelium discoideum, Flavobacterium sp., Novosphingobium capsulatum]; membrane (isoyzme in brain synaptosome membranes) [Rattus norvegicus]; synaptosome [Rattus norvegicus]
Source tissue: amygdala [Mus musculus, Homo sapiens, Rattus norvegicus]; blood [Homo sapiens]; brain [Mus musculus]; brain (high enzyme content) [Rattus norvegicus]; brain cortex [Mus musculus, Homo sapiens, Rattus norvegicus]; central nervous system (distribution, overview) [Mus musculus, Homo sapiens, Rattus norvegicus]; cerebellum [Mus musculus, Homo sapiens, Rattus norvegicus]; endothelial cell [Homo sapiens]; epithelial cell [Homo sapiens]; fibroblast [Homo sapiens]; heart [Homo sapiens, Rattus norvegicus]; hippocampus [Mus musculus, Homo sapiens, Rattus norvegicus]; hypothalamus [Mus musculus, Homo sapiens, Rattus norvegicus]; kidney [Rattus norvegicus]; liver [Rattus norvegicus]; lung [Homo sapiens, Rattus norvegicus]; lung cancer cell (high enzyme content) [Homo sapiens]; lymphocyte [Homo sapiens]; pituitary gland [Rattus norvegicus]; platelet [Homo sapiens]; prostate cancer cell (high enzyme content) [Homo sapiens]; prostate fluid [Homo sapiens]; rectum [Homo sapiens]; renal cortex [Homo sapiens]; seminal fluid [Homo sapiens]; spleen [Homo sapiens, Rattus norvegicus]; striatum [Mus musculus, Homo sapiens, Rattus norvegicus]; testis [Homo sapiens]; uterus [Homo sapiens]
Post-translational modification: no modification [Mus musculus, Homo sapiens, Rattus norvegicus, Sus scrofa]
Variants: a mutant deficient for the dpoA gene is resistant to the effects of lithium [Flavobacterium sp.]
Subunits: x * 80000, about [Mus musculus]; x * 87000, extracellular isozyme, SDS-PAGE [Homo sapiens]; the enzyme structure contains two domains, the peptidase domain consitst of N- and C-terminal residues 1-72 and 428-710 containing the catalytic triad Ser554, Asp641, and His680 and is arranged in a classical alpha/beta hydrolase fold, the seven-bladed beta-propeller domain, residues 73-427, is radially arranged around the central tunnel embedded within the cylinder, where the narrow active site is located [Sus scrofa]
Molecular weight: 80000 Da (x * 80000, about) [Mus musculus]; 87000 Da (x * 87000, extracellular isozyme, SDS-PAGE) [Homo sapiens]; 170000 Da (cytosolic isozyme) [Homo sapiens]; 174000 Da (extracellular isozyme) [Homo sapiens]
Crystal structure: enzyme in complex with inhibitor benzyloxycarbonyl-Pro-Prolinal, X-ray diffraction structure determination at high resolution [Sus scrofa]
Cloning: gene prep, mapping to chromosome 10B2-B3, DNA and amino acid sequence analysis, expression analysis [Mus musculus]; gene prep, mapping to chromosome 6q22, expression analysis [Homo sapiens]
Purification: extracellular isozyme, cytsolic isozyme, overview [Homo sapiens]
Names used: POP [Mus musculus, Homo sapiens, Rattus norvegicus, Dictyostelium discoideum, Flavobacterium sp., Novosphingobium capsulatum, Sus scrofa]; post-proline cleaving enzyme [Homo sapiens]; post-proline endopeptidase [Homo sapiens]; PPCE [Homo sapiens]; prolyl endopeptidase [Homo sapiens]

Leprince, J.; Cosquer, D.; Bellemere, G.; Chatenet, D.; Tollemer, H.; Jegou, S.; Tonon, M.; Vaudry, H. Catabolism of the octadecaneuropeptide ODN by prolyl endopeptidase: identification of an unusual cleavage site (2006), Peptides, 27, 1561-1569.
Organisms: Flavobacterium sp.
Natural substrates and products: urotensin II + H2O -> ? (human substrate, cleavage at the canonical post-proline site)
Substrates and products: benzyloxycarbonyl-Gly-Pro-4-nitroanilide + H2O -> benzyloxycarbonyl-Gly-Pro + 4-nitroaniline; peptide QATVGDVNTDRPGLLDLK + H2O -> TVGDVNTDRPGLLDLK + GDVNTDRPGLLDLK + QA + QATV (i.e. octadecaneuropeptide ODN, the biologically active fragment of diazepam-binding inhibitor, the Ala2 residue is preferred by the enzyme for cleavage, while the Pro-Gly bind is not cleaved, overview)
Inhibitors (-): S-17092 (i.e. (2S,3aS,7aS)-1-[(R,R)-2-phenylcyclopropyl]-2-[(thiazolidin-3-yl)carbonyl]octahydro-1H-indole, specific enzyme inhibitor)
pH optimum: 7.5 (assay at)
Temperature optimum: 37 °C (assay at)
Names used: prolyl endopeptidase

Gorrao, S.S.; Hemerly, J.P.; Lima, A.R.; Melo, R.L.; Szeltner, Z.; Polgar, L.; Juliano, M.A.; Juliano, L. Fluorescence resonance energy transfer (FRET) peptides and cycloretro-inverso peptides derived from bradykinin as substrates and inhibitors of prolyl oligopeptidase (2007), Peptides, 28, 2146-2154.
Organisms: Sus scrofa
Substrates and products: 2-aminobenzoyl-Arg-Pro-Pro-Gly-Phe-Ser-Pro-Phe-Arg-Gln-N-(2,4-dinitrophenyl)ethylenediamine + H2O -> 2-aminobenzoyl-Arg-Pro-Pro-Gly-Phe-Ser-Pro + Phe-Arg-Gln-N-(2,4-dinitrophenyl)ethylenediamine (the fluorescence resonance energy transfer peptide sequence corresponds to bradykinin from human kininogen); 2-aminobenzoyl-Arg-Pro-Pro-Gly-Phe-Ser-Pro-Phe-Arg-Ser-Ser-Arg-Gln-N-(2,4-dinitrophenyl)ethylenediamine + H2O -> 2-aminobenzoyl-Arg-Pro-Pro-Gly-Phe-Ser-Pro + Phe-Arg-Ser-Ser-Arg-Gln-N-(2,4-dinitrophenyl)ethylenediamine (the fluorescence resonance energy transfer peptide sequence corresponds to bradykinin from human kininogen); 2-aminobenzoyl-Gly-Phe-Ser-Pro-Phe-Arg-Gln-N-(2,4-dinitrophenyl)ethylenediamine + H2O -> 2-aminobenzoyl-Gly-Phe-Ser-Pro + Phe-Arg-Gln-N-(2,4-dinitrophenyl)ethylenediamine (a fluorescence resonance energy transfer peptide); 2-aminobenzoyl-Gly-Phe-Ser-Pro-Phe-Arg-Ser-Ser-Arg-Gln-N-(2,4-dinitrophenyl)ethylenediamine + H2O -> 2-aminobenzoyl-Gly-Phe-Ser-Pro + Phe-Arg-Ser-Ser-Arg-Gln-N-(2,4-dinitrophenyl)ethylenediamine (the fluorescence resonance energy transfer peptide sequence corresponds to bradykinin from human kininogen); 2-aminobenzoyl-Gly-Phe-Ser-Pro-Phe-Arg-Ser-Ser-Arg-Ile-Gly-GLu-Ile-Lys-Glu-Glu-Gln-N-(2,4-dinitrophenyl)ethylenediamine + H2O -> 2-aminobenzoyl-Gly-Phe-Ser-Pro + Phe-Arg-Ser-Ser-Arg-Ile-Gly-GLu-Ile-Lys-Glu-Glu-Gln-N-(2,4-dinitrophenyl)ethylenediamine (the fluorescence resonance energy transfer peptide sequence corresponds to bradykinin from human kininogen); 2-aminobenzoyl-Gly-Pro-Gln-N-(2,4-dinitrophenyl)ethylenediamine + H2O -> 2-aminobenzoyl-Gly-Pro + Gln-N-(2,4-dinitrophenyl)ethylenediamine (a fluorescence resonance energy transfer peptide); 2-aminobenzoyl-Gly-Pro-Gln-N-(2,4-dinitrophenyl)ethylenediamine + H2O -> 2-aminobenzoyl-Gly-Pro + Gln-N-(2,4-dinitrophenyl)ethylenediamine (the fluorescence resonance energy transfer peptide sequence corresponds to bradykinin from human kininogen); 2-aminobenzoyl-Gly-Pro-Phe-Arg-Gln-N-(2,4-dinitrophenyl)ethylenediamine + H2O -> 2-aminobenzoyl-Gly-Pro + Phe-Arg-Gln-N-(2,4-dinitrophenyl)ethylenediamine (a fluorescence resonance energy transfer peptide); 2-aminobenzoyl-Gly-Pro-Phe-Gln-N-(2,4-dinitrophenyl)ethylenediamine + H2O -> 2-aminobenzoyl-Gly-Pro + Phe-Gln-N-(2,4-dinitrophenyl)ethylenediamine (a fluorescence resonance energy transfer peptide); 2-aminobenzoyl-Gly-Ser-Pro-Phe-Arg-Gln-N-(2,4-dinitrophenyl)ethylenediamine + H2O -> 2-aminobenzoyl-Gly-Ser-Pro + Phe-Arg-Gln-N-(2,4-dinitrophenyl)ethylenediamine (a fluorescence resonance energy transfer peptide); substrate specificity, overview
Inhibitors (-): Z-Pro-Pro-dimethyl acetal aldehyde (irreversible inhibitor)
KM: kinetics and substrate specificity, overview; 0.00024 mM for 2-aminobenzoyl-Gly-Pro-Gln-N-(2,4-dinitrophenyl)ethylenediamine (pH 7.5, 37°C, recombinant wild-type enzyme); 0.00024 mM for 2-aminobenzoyl-Gly-Phe-Ser-Pro-Phe-Arg-Gln-N-(2,4-dinitrophenyl)ethylenediamine (pH 7.5, 37°C, recombinant wild-type enzyme); 0.00033 mM for 2-aminobenzoyl-Gly-Phe-Ser-Pro-Phe-Arg-Ser-Ser-Arg-Gln-N-(2,4-dinitrophenyl)ethylenediamine (pH 7.5, 37°C, recombinant wild-type enzyme); 0.00036 mM for 2-aminobenzoyl-Gly-Pro-Gln-N-(2,4-dinitrophenyl)ethylenediamine (pH 7.5, 37°C, recombinant mutant C255T); 0.00042 mM for 2-aminobenzoyl-Arg-Pro-Pro-Gly-Phe-Ser-Pro-Phe-Arg-Gln-N-(2,4-dinitrophenyl)ethylenediamine (pH 7.5, 37°C, recombinant wild-type enzyme); 0.00047 mM for 2-aminobenzoyl-Gly-Phe-Ser-Pro-Phe-Arg-Ser-Ser-Arg-Gln-N-(2,4-dinitrophenyl)ethylenediamine (pH 7.5, 37°C, recombinant mutant C255T); 0.00082 mM for 2-aminobenzoyl-Arg-Pro-Pro-Gly-Phe-Ser-Pro-Phe-Arg-Gln-N-(2,4-dinitrophenyl)ethylenediamine (pH 7.5, 37°C, recombinant mutant C255T); 0.00084 mM for 2-aminobenzoyl-Gly-Phe-Ser-Pro-Phe-Arg-Ser-Ser-Arg-Ile-Gly-GLu-Ile-Lys-Glu-Glu-Gln-N-(2,4-dinitrophenyl)ethylenediamine (pH 7.5, 37°C, recombinant wild-type enzyme); 0.0009 mM for 2-aminobenzoyl-Arg-Pro-Pro-Gly-Phe-Ser-Pro-Phe-Arg-Ser-Ser-Arg-Gln-N-(2,4-dinitrophenyl)ethylenediamine (pH 7.5, 37°C, recombinant wild-type enzyme); 0.00111 mM for 2-aminobenzoyl-Arg-Pro-Pro-Gly-Phe-Ser-Pro-Phe-Arg-Ser-Ser-Arg-Gln-N-(2,4-dinitrophenyl)ethylenediamine (pH 7.5, 37°C, recombinant mutant C255T); 0.00117 mM for 2-aminobenzoyl-Gly-Pro-Phe-Gln-N-(2,4-dinitrophenyl)ethylenediamine (pH 7.5, 37°C, recombinant wild-type enzyme); 0.00141 mM for 2-aminobenzoyl-Gly-Pro-Phe-Arg-Gln-N-(2,4-dinitrophenyl)ethylenediamine (pH 7.5, 37°C, recombinant wild-type enzyme); 0.00154 mM for 2-aminobenzoyl-Gly-Phe-Ser-Pro-Phe-Arg-Ser-Ser-Arg-Ile-Gly-GLu-Ile-Lys-Glu-Glu-Gln-N-(2,4-dinitrophenyl)ethylenediamine (pH 7.5, 37°C, recombinant mutant C255T); 0.0019 mM for 2-aminobenzoyl-Gly-Ser-Pro-Phe-Arg-Gln-N-(2,4-dinitrophenyl)ethylenediamine (pH 7.5, 37°C, recombinant wild-type enzyme); 0.00219 mM for 2-aminobenzoyl-Gly-Pro-Gln-N-(2,4-dinitrophenyl)ethylenediamine (pH 7.5, 37°C, recombinant wild-type enzyme)
kcat: 0.6 s-1 for 2-aminobenzoyl-Arg-Pro-Pro-Gly-Phe-Ser-Pro-Phe-Arg-Ser-Ser-Arg-Gln-N-(2,4-dinitrophenyl)ethylenediamine (pH 7.5, 37°C, recombinant mutant C255T); 0.6 s-1 for 2-aminobenzoyl-Gly-Phe-Ser-Pro-Phe-Arg-Ser-Ser-Arg-Ile-Gly-GLu-Ile-Lys-Glu-Glu-Gln-N-(2,4-dinitrophenyl)ethylenediamine (pH 7.5, 37°C, recombinant wild-type enzyme and mutant C255T); 0.9 s-1 for 2-aminobenzoyl-Arg-Pro-Pro-Gly-Phe-Ser-Pro-Phe-Arg-Ser-Ser-Arg-Gln-N-(2,4-dinitrophenyl)ethylenediamine (pH 7.5, 37°C, recombinant wild-type enzyme); 1 s-1 for 2-aminobenzoyl-Arg-Pro-Pro-Gly-Phe-Ser-Pro-Phe-Arg-Gln-N-(2,4-dinitrophenyl)ethylenediamine (pH 7.5, 37°C, recombinant mutant C255T); 1.1 s-1 for 2-aminobenzoyl-Arg-Pro-Pro-Gly-Phe-Ser-Pro-Phe-Arg-Gln-N-(2,4-dinitrophenyl)ethylenediamine (pH 7.5, 37°C, recombinant wild-type enzyme); 1.4 s-1 for 2-aminobenzoyl-Gly-Pro-Gln-N-(2,4-dinitrophenyl)ethylenediamine (pH 7.5, 37°C, recombinant wild-type enzyme); 1.4 s-1 for 2-aminobenzoyl-Gly-Phe-Ser-Pro-Phe-Arg-Gln-N-(2,4-dinitrophenyl)ethylenediamine (pH 7.5, 37°C, recombinant wild-type enzyme); 1.4 s-1 for 2-aminobenzoyl-Gly-Phe-Ser-Pro-Phe-Arg-Ser-Ser-Arg-Gln-N-(2,4-dinitrophenyl)ethylenediamine (pH 7.5, 37°C, recombinant mutant C255T); 1.5 s-1 for 2-aminobenzoyl-Gly-Phe-Ser-Pro-Phe-Arg-Ser-Ser-Arg-Gln-N-(2,4-dinitrophenyl)ethylenediamine (pH 7.5, 37°C, recombinant wild-type enzyme); 1.8 s-1 for 2-aminobenzoyl-Gly-Pro-Gln-N-(2,4-dinitrophenyl)ethylenediamine (pH 7.5, 37°C, recombinant mutant C255T); 3.5 s-1 for 2-aminobenzoyl-Gly-Ser-Pro-Phe-Arg-Gln-N-(2,4-dinitrophenyl)ethylenediamine (pH 7.5, 37°C, recombinant wild-type enzyme); 4 s-1 for 2-aminobenzoyl-Gly-Pro-Phe-Arg-Gln-N-(2,4-dinitrophenyl)ethylenediamine (pH 7.5, 37°C, recombinant wild-type enzyme); 6 s-1 for 2-aminobenzoyl-Gly-Pro-Phe-Gln-N-(2,4-dinitrophenyl)ethylenediamine (pH 7.5, 37°C, recombinant wild-type enzyme); 7.9 s-1 for 2-aminobenzoyl-Gly-Pro-Gln-N-(2,4-dinitrophenyl)ethylenediamine (pH 7.5, 37°C, recombinant wild-type enzyme)
Localisation: cytosol (active enzyme form)
Source tissue: brain
Variants: C255T (site-directed mutagenesis, mutant substrate specificity and kinetics in comparison to the wild-type enzyme)
pH optimum: 7.4-7.5 (assay at)
Temperature optimum: 37 °C (assay at)
Cloning: expression of wild-type and mutant enzymes in Escherichia coli strain JM105
Names used: the enzyme is a member of the serine peptidase family with post-proline cleaving activity towards peptides; POP

Juhasz, T.; Szeltner, Z.; Polgar, L. Truncated prolyl oligopeptidase from Pyrococcus furiosus (2007), Proteins, 69, 633-643.
Organisms: Pyrococcus furiosus, Sus scrofa
Protein: PREP (P23687) [Sus scrofa]
Substrates and products: 2-aminobenzoyl-Gly-Phe-Gly-Pro-Phe-Gly-Phe(NO2)-Ala + H2O -> ? [Pyrococcus furiosus]; azocasein + H2O -> ? [Pyrococcus furiosus]; benzyloxycarbonyl-Gly-Pro-2-naphthylamide + H2O -> benzyloxycarbonyl-Gly-Pro + 2-naphthylamine [Pyrococcus furiosus]; benzyloxycarbonyl-Gly-Pro-4-nitroanilide + H2O -> benzyloxycarbonyl-Gly-Pro + 4-nitroaniline [Pyrococcus furiosus]; benzyloxycarbonyl-Gly-Pro-4-nitrophenyl ester + H2O -> benzyloxycarbonyl-Gly-Pro + 4-nitrophenol [Pyrococcus furiosus]; benzyloxycarbonyl-Gly-Pro-thiobenzyl ester + H2O -> benzyloxycarbonyl-Gly-Pro + phenylmethanethiol [Pyrococcus furiosus]
Inhibitors (-): benzyloxycarbonyl-Pro-prolinal [Pyrococcus furiosus, Sus scrofa]
KM: kinetics and thermodynamics, and activation parameters, of full-length and truncated enzyme forms [Pyrococcus furiosus]
Source tissue: brain [Sus scrofa]
Variants: construction of truncated enzyme forms comprising residues 1-72, 1-55, or 1-32 [Pyrococcus furiosus]
Subunits: the enzyme consists of two domains, a peptidase and a seven-bladed beta-propeller [Pyrococcus furiosus]; the enzyme consists of two domains, a peptidase and a seven-bladed beta-propeller, the peptidase domain exhibits an alpha/beta-hydrolase fold contains a central eight-stranded beta-sheet, the beta-propeller of POP is held to the catalytic domain via the two connecting polypeptide main chains, with hydrogen bonds and salt bridges, but mainly with hydrophobic forces [Sus scrofa]
pH optimum: 7 (assay at) [Pyrococcus furiosus]
pH range: pH-dependence of full-length and truncated enzyme forms, overview [Pyrococcus furiosus]
Temperature optimum: 55 °C (assay at, truncated enzyme) [Pyrococcus furiosus]; 85 °C (assay at, full-length enzyme) [Pyrococcus furiosus]
Thermal stability: 20-85 °C (thermostability of full-length and truncated enzyme forms, overview) [Pyrococcus furiosus]
Cloning: expression in Escherichia coli [Pyrococcus furiosus]; expression of His-tagged full-length and truncated brain enzymes in Escherichia coli strain JM105 [Sus scrofa]
Purification: recombinant enzyme from Escherichia coli by two different steps of anion exchange chromatography [Pyrococcus furiosus]
Renaturation: after denaturing with urea and guanidinium hydrochloride, the enzyme is refolded by 10fold dilutionin phosphate buffer [Pyrococcus furiosus]
Names used: POP [Pyrococcus furiosus, Sus scrofa]

Haffner, C.D.; Diaz, C.J.; Miller, A.B.; Reid, R.A.; Madauss, K.P.; Hassell, A.; Hanlon, M.H.; Porter, D.J.; Becherer, J.D.; Carter, L.H. Pyrrolidinyl pyridone and pyrazinone analogues as potent inhibitors of prolyl oligopeptidase (POP) (2008), Bioorg. Med. Chem. Lett., 18, 4360-4363.
Organisms: Homo sapiens
Inhibitors (-): (2S,3aS,7aS)-1-[[(1R,2R)-2-phenylcyclopropyl]carbonyl]-2-(1,3-thiazolidin-3-ylcarbonyl)octahydro-1H-indole (S-17092); (3S)-3-(pyrrolidin-1-ylcarbonyl)-6-[[4-(trifluoromethyl)benzyl]oxy]-2,3-dihydroindolizin-5(1H)-one; (3S)-6-[(2,4-difluorobenzyl)oxy]-3-(pyrrolidin-1-ylcarbonyl)-2,3-dihydroindolizin-5(1H)-one; (3S)-6-[(2,5-difluorobenzyl)oxy]-3-(pyrrolidin-1-ylcarbonyl)-2,3-dihydroindolizin-5(1H)-one; (3S)-6-[(3,4-difluorobenzyl)oxy]-3-(pyrrolidin-1-ylcarbonyl)-2,3-dihydroindolizin-5(1H)-one; (3S)-6-[(3,5-difluorobenzyl)oxy]-3-(pyrrolidin-1-ylcarbonyl)-2,3-dihydroindolizin-5(1H)-one; (3S)-6-[(3,5-difluorobenzyl)oxy]-8-(phenylsulfonyl)-3-(pyrrolidin-1-ylcarbonyl)-2,3-dihydroindolizin-5(1H)-one; (3S)-6-[(4-fluorobenzyl)oxy]-3-(pyrrolidin-1-ylcarbonyl)-2,3-dihydroindolizin-5(1H)-one; (3S)-6-[(4-tert-butylbenzyl)oxy]-3-(pyrrolidin-1-ylcarbonyl)-2,3-dihydroindolizin-5(1H)-one; (3S)-6-[(4-tert-butylbenzyl)oxy]-8-(phenylsulfonyl)-3-(pyrrolidin-1-ylcarbonyl)-2,3-dihydroindolizin-5(1H)-one; (3S)-8-(phenylsulfonyl)-3-(pyrrolidin-1-ylcarbonyl)-6-[[4-(trifluoromethyl)benzyl]oxy]-2,3-dihydroindolizin-5(1H)-one; (3S)-8-acetyl-3-(pyrrolidin-1-ylcarbonyl)-6-(2,2,2-trifluoroethoxy)-2,3-dihydroindolizin-5(1H)-one; (3S)-8-acetyl-3-(pyrrolidin-1-ylcarbonyl)-6-[[4-(trifluoromethyl)benzyl]oxy]-2,3-dihydroindolizin-5(1H)-one; (3S)-8-acetyl-6-(2-phenylethyl)-3-(pyrrolidin-1-ylcarbonyl)-2,3-dihydroindolizin-5(1H)-one; (3S)-8-acetyl-6-[(3,4-dichlorobenzyl)oxy]-3-(pyrrolidin-1-ylcarbonyl)-2,3-dihydroindolizin-5(1H)-one; (3S)-8-acetyl-6-[(3,4-difluorobenzyl)oxy]-3-(pyrrolidin-1-ylcarbonyl)-2,3-dihydroindolizin-5(1H)-one; (3S)-8-acetyl-6-[(3,5-difluorobenzyl)oxy]-3-(pyrrolidin-1-ylcarbonyl)-2,3-dihydroindolizin-5(1H)-one; (3S)-8-acetyl-6-[(3-chloro-4-fluorobenzyl)oxy]-3-(pyrrolidin-1-ylcarbonyl)-2,3-dihydroindolizin-5(1H)-one; (3S)-8-acetyl-6-[(4-chlorobenzyl)oxy]-3-(pyrrolidin-1-ylcarbonyl)-2,3-dihydroindolizin-5(1H)-one; (3S)-8-acetyl-6-[(4-fluorobenzyl)oxy]-3-(1H-pyrazol-1-ylcarbonyl)-2,3-dihydroindolizin-5(1H)-one; (3S)-8-acetyl-6-[(4-fluorobenzyl)oxy]-3-(pyrrolidin-1-ylcarbonyl)-2,3-dihydroindolizin-5(1H)-one; (3S)-8-acetyl-6-[(4-methoxybenzyl)oxy]-3-(pyrrolidin-1-ylcarbonyl)-2,3-dihydroindolizin-5(1H)-one; (3S)-8-acetyl-6-[2-(4-fluorophenyl)ethyl]-3-(pyrrolidin-1-ylcarbonyl)-2,3-dihydroindolizin-5(1H)-one; (6S)-1,3-dichloro-6-(pyrrolidin-1-ylcarbonyl)-7,8-dihydropyrrolo[1,2-a]pyrazin-4(6H)-one; (6S)-1-chloro-3-(cyclohexylmethoxy)-6-(pyrrolidin-1-ylcarbonyl)-7,8-dihydropyrrolo[1,2-a]pyrazin-4(6H)-one; (6S)-1-chloro-3-(naphthalen-2-ylmethoxy)-6-(pyrrolidin-1-ylcarbonyl)-7,8-dihydropyrrolo[1,2-a]pyrazin-4(6H)-one; (6S)-1-chloro-3-(pyridin-4-ylmethoxy)-6-(pyrrolidin-1-ylcarbonyl)-7,8-dihydropyrrolo[1,2-a]pyrazin-4(6H)-one; (6S)-1-chloro-3-phenoxy-6-(pyrrolidin-1-ylcarbonyl)-7,8-dihydropyrrolo[1,2-a]pyrazin-4(6H)-one; (6S)-1-chloro-3-[(2-phenylethyl)amino]-6-(pyrrolidin-1-ylcarbonyl)-7,8-dihydropyrrolo[1,2-a]pyrazin-4(6H)-one; (6S)-1-chloro-3-[(3,4-dichlorobenzyl)oxy]-6-(pyrrolidin-1-ylcarbonyl)-7,8-dihydropyrrolo[1,2-a]pyrazin-4(6H)-one; (6S)-1-chloro-3-[(3,4-difluorobenzyl)amino]-6-(pyrrolidin-1-ylcarbonyl)-7,8-dihydropyrrolo[1,2-a]pyrazin-4(6H)-one; (6S)-1-chloro-3-[(3,4-difluorobenzyl)oxy]-6-(pyrrolidin-1-ylcarbonyl)-7,8-dihydropyrrolo[1,2-a]pyrazin-4(6H)-one; (6S)-1-chloro-3-[(3-chloro-4-fluorobenzyl)oxy]-6-(pyrrolidin-1-ylcarbonyl)-7,8-dihydropyrrolo[1,2-a]pyrazin-4(6H)-one; (6S)-1-chloro-3-[(3-chlorobenzyl)oxy]-6-(pyrrolidin-1-ylcarbonyl)-7,8-dihydropyrrolo[1,2-a]pyrazin-4(6H)-one; (6S)-1-chloro-3-[(4-fluorobenzyl)amino]-6-(pyrrolidin-1-ylcarbonyl)-7,8-dihydropyrrolo[1,2-a]pyrazin-4(6H)-one; (6S)-1-chloro-3-[(4-fluorobenzyl)oxy]-6-(pyrrolidin-1-ylcarbonyl)-7,8-dihydropyrrolo[1,2-a]pyrazin-4(6H)-one (is co-crystallized within the catalytic site of a human chimeric POP protein which provides a more detailed understanding of how these inhibitors interact with the key residues within the catalytic pocket); (6S)-1-chloro-3-[2-(3,4-dichlorophenyl)ethoxy]-6-(pyrrolidin-1-ylcarbonyl)-7,8-dihydropyrrolo[1,2-a]pyrazin-4(6H)-one
Inhibitors (-): (6S)-1-chloro-3-[2-(4-fluorophenyl)ethoxy]-6-(pyrrolidin-1-ylcarbonyl)-7,8-dihydropyrrolo[1,2-a]pyrazin-4(6H)-one; (6S)-1-chloro-6-(pyrrolidin-1-ylcarbonyl)-3-[(2,3,5-trifluorobenzyl)oxy]-7,8-dihydropyrrolo[1,2-a]pyrazin-4(6H)-one; (6S)-1-chloro-6-(pyrrolidin-1-ylcarbonyl)-3-[[4-(trifluoromethyl)benzyl]oxy]-7,8-dihydropyrrolo[1,2-a]pyrazin-4(6H)-one; (6S)-3-(benzylamino)-1-chloro-6-(pyrrolidin-1-ylcarbonyl)-7,8-dihydropyrrolo[1,2-a]pyrazin-4(6H)-one; 4-([[(3S)-8-acetyl-5-oxo-3-(pyrrolidin-1-ylcarbonyl)-1,2,3,5-tetrahydroindolizin-6-yl]oxy]methyl)benzonitrile
IC50: 0.000002 mM for (2S,3aS,7aS)-1-[[(1R,2R)-2-phenylcyclopropyl]carbonyl]-2-(1,3-thiazolidin-3-ylcarbonyl)octahydro-1H-indole; 0.000002 mM for (3S)-8-acetyl-6-(2-phenylethyl)-3-(pyrrolidin-1-ylcarbonyl)-2,3-dihydroindolizin-5(1H)-one; 0.000004 mM for (3S)-6-[(3,5-difluorobenzyl)oxy]-8-(phenylsulfonyl)-3-(pyrrolidin-1-ylcarbonyl)-2,3-dihydroindolizin-5(1H)-one; 0.000007 mM for (3S)-8-acetyl-6-[(3,4-difluorobenzyl)oxy]-3-(pyrrolidin-1-ylcarbonyl)-2,3-dihydroindolizin-5(1H)-one; 0.000007 mM for (6S)-1-chloro-3-(cyclohexylmethoxy)-6-(pyrrolidin-1-ylcarbonyl)-7,8-dihydropyrrolo[1,2-a]pyrazin-4(6H)-one; 0.000008 mM for (3S)-8-acetyl-6-[(3-chloro-4-fluorobenzyl)oxy]-3-(pyrrolidin-1-ylcarbonyl)-2,3-dihydroindolizin-5(1H)-one; 0.000011 mM for (3S)-8-(phenylsulfonyl)-3-(pyrrolidin-1-ylcarbonyl)-6-[[4-(trifluoromethyl)benzyl]oxy]-2,3-dihydroindolizin-5(1H)-one; 0.000012 mM for (6S)-3-(benzylamino)-1-chloro-6-(pyrrolidin-1-ylcarbonyl)-7,8-dihydropyrrolo[1,2-a]pyrazin-4(6H)-one; 0.000015 mM for (6S)-1-chloro-3-[(3,4-difluorobenzyl)amino]-6-(pyrrolidin-1-ylcarbonyl)-7,8-dihydropyrrolo[1,2-a]pyrazin-4(6H)-one; 0.000017 mM for (6S)-1-chloro-3-[(4-fluorobenzyl)amino]-6-(pyrrolidin-1-ylcarbonyl)-7,8-dihydropyrrolo[1,2-a]pyrazin-4(6H)-one; 0.000018 mM for (3S)-6-[(3,4-difluorobenzyl)oxy]-3-(pyrrolidin-1-ylcarbonyl)-2,3-dihydroindolizin-5(1H)-one; 0.000022 mM for (3S)-8-acetyl-6-[(3,5-difluorobenzyl)oxy]-3-(pyrrolidin-1-ylcarbonyl)-2,3-dihydroindolizin-5(1H)-one; 0.000022 mM for (3S)-6-[(4-fluorobenzyl)oxy]-3-(pyrrolidin-1-ylcarbonyl)-2,3-dihydroindolizin-5(1H)-one; 0.000022 mM for (3S)-6-[(3,5-difluorobenzyl)oxy]-3-(pyrrolidin-1-ylcarbonyl)-2,3-dihydroindolizin-5(1H)-one; 0.000028 mM for (3S)-8-acetyl-3-(pyrrolidin-1-ylcarbonyl)-6-[[4-(trifluoromethyl)benzyl]oxy]-2,3-dihydroindolizin-5(1H)-one; 0.000028 mM for (3S)-8-acetyl-6-[(3,4-dichlorobenzyl)oxy]-3-(pyrrolidin-1-ylcarbonyl)-2,3-dihydroindolizin-5(1H)-one; 0.00003 mM for (3S)-8-acetyl-6-[2-(4-fluorophenyl)ethyl]-3-(pyrrolidin-1-ylcarbonyl)-2,3-dihydroindolizin-5(1H)-one; 0.00003 mM for (6S)-1-chloro-3-[(3-chlorobenzyl)oxy]-6-(pyrrolidin-1-ylcarbonyl)-7,8-dihydropyrrolo[1,2-a]pyrazin-4(6H)-one; 0.000031 mM for (3S)-6-[(2,4-difluorobenzyl)oxy]-3-(pyrrolidin-1-ylcarbonyl)-2,3-dihydroindolizin-5(1H)-one; 0.000034 mM for (3S)-3-(pyrrolidin-1-ylcarbonyl)-6-[[4-(trifluoromethyl)benzyl]oxy]-2,3-dihydroindolizin-5(1H)-one; 0.000034 mM for (6S)-1-chloro-3-[(3,4-dichlorobenzyl)oxy]-6-(pyrrolidin-1-ylcarbonyl)-7,8-dihydropyrrolo[1,2-a]pyrazin-4(6H)-one; 0.00004 mM for (6S)-1-chloro-3-[(4-fluorobenzyl)oxy]-6-(pyrrolidin-1-ylcarbonyl)-7,8-dihydropyrrolo[1,2-a]pyrazin-4(6H)-one; 0.00004 mM for (6S)-1-chloro-6-(pyrrolidin-1-ylcarbonyl)-3-[(2,3,5-trifluorobenzyl)oxy]-7,8-dihydropyrrolo[1,2-a]pyrazin-4(6H)-one; 0.000043 mM for (6S)-1-chloro-3-[(3-chloro-4-fluorobenzyl)oxy]-6-(pyrrolidin-1-ylcarbonyl)-7,8-dihydropyrrolo[1,2-a]pyrazin-4(6H)-one; 0.000048 mM for (3S)-8-acetyl-6-[(4-chlorobenzyl)oxy]-3-(pyrrolidin-1-ylcarbonyl)-2,3-dihydroindolizin-5(1H)-one; 0.000053 mM for (3S)-8-acetyl-6-[(4-fluorobenzyl)oxy]-3-(pyrrolidin-1-ylcarbonyl)-2,3-dihydroindolizin-5(1H)-one; 0.000055 mM for (6S)-1-chloro-3-[(3,4-difluorobenzyl)oxy]-6-(pyrrolidin-1-ylcarbonyl)-7,8-dihydropyrrolo[1,2-a]pyrazin-4(6H)-one; 0.00006 mM for (3S)-6-[(4-tert-butylbenzyl)oxy]-3-(pyrrolidin-1-ylcarbonyl)-2,3-dihydroindolizin-5(1H)-one; 0.000064 mM for (3S)-6-[(2,5-difluorobenzyl)oxy]-3-(pyrrolidin-1-ylcarbonyl)-2,3-dihydroindolizin-5(1H)-one; 0.00008 mM for (6S)-1-chloro-3-[(2-phenylethyl)amino]-6-(pyrrolidin-1-ylcarbonyl)-7,8-dihydropyrrolo[1,2-a]pyrazin-4(6H)-one; 0.00014 mM for (3S)-8-acetyl-6-[(4-methoxybenzyl)oxy]-3-(pyrrolidin-1-ylcarbonyl)-2,3-dihydroindolizin-5(1H)-one; 0.00025 mM for (6S)-1-chloro-6-(pyrrolidin-1-ylcarbonyl)-3-[[4-(trifluoromethyl)benzyl]oxy]-7,8-dihydropyrrolo[1,2-a]pyrazin-4(6H)-one; 0.00027 mM for (3S)-6-[(4-tert-butylbenzyl)oxy]-8-(phenylsulfonyl)-3-(pyrrolidin-1-ylcarbonyl)-2,3-dihydroindolizin-5(1H)-one; 0.000343 mM for (3S)-8-acetyl-6-[(4-fluorobenzyl)oxy]-3-(1H-pyrazol-1-ylcarbonyl)-2,3-dihydroindolizin-5(1H)-one
IC50: 0.000584 mM for (3S)-8-acetyl-3-(pyrrolidin-1-ylcarbonyl)-6-(2,2,2-trifluoroethoxy)-2,3-dihydroindolizin-5(1H)-one; 0.000783 mM for 4-([[(3S)-8-acetyl-5-oxo-3-(pyrrolidin-1-ylcarbonyl)-1,2,3,5-tetrahydroindolizin-6-yl]oxy]methyl)benzonitrile; 0.0008 mM for (6S)-1-chloro-3-(pyridin-4-ylmethoxy)-6-(pyrrolidin-1-ylcarbonyl)-7,8-dihydropyrrolo[1,2-a]pyrazin-4(6H)-one; 0.0009 mM for (6S)-1-chloro-3-[2-(4-fluorophenyl)ethoxy]-6-(pyrrolidin-1-ylcarbonyl)-7,8-dihydropyrrolo[1,2-a]pyrazin-4(6H)-one; 0.001 mM for (6S)-1-chloro-3-phenoxy-6-(pyrrolidin-1-ylcarbonyl)-7,8-dihydropyrrolo[1,2-a]pyrazin-4(6H)-one; 0.0022 mM for (6S)-1-chloro-3-[2-(3,4-dichlorophenyl)ethoxy]-6-(pyrrolidin-1-ylcarbonyl)-7,8-dihydropyrrolo[1,2-a]pyrazin-4(6H)-one; 0.0031 mM for (6S)-1,3-dichloro-6-(pyrrolidin-1-ylcarbonyl)-7,8-dihydropyrrolo[1,2-a]pyrazin-4(6H)-one; 0.004 mM for (6S)-1-chloro-3-(naphthalen-2-ylmethoxy)-6-(pyrrolidin-1-ylcarbonyl)-7,8-dihydropyrrolo[1,2-a]pyrazin-4(6H)-one
Crystal structure: inhibitor (6S)-1-chloro-3-[(4-fluorobenzyl)oxy]-6-(pyrrolidin-1-ylcarbonyl)-7,8-dihydropyrrolo[1,2-a]pyrazin-4(6H)-one is co-crystallized within the catalytic site of a human chimeric POP protein which provides a more detailed understanding of how these inhibitors interact with the key residues within the catalytic pocket
Names used: POP; prolyl oligopeptidase